Leronlimab Drug Metabolism (SMP0127991)

Organism: Homo sapiens
Category: Metabolite Pathway / Metabolic

Compounds and other labels in the diagram
Amino acids; Protein